Reaction class: C1b-C2b:*-*:C1z+O1a-C2c+O1a; C1x-C1y:*-C8y:C1x+N1y-C1x+N2y; C1x-C2x:*-*:C2y+N1y-C2y+N2y; C1z-C2c:C8y-*:C1b+C1y+C7a-C2b+C1y+C7a; C8y-C8y:C1z+*-*+C1y:C8y+N4x-C8y+N4x; N1y-N2y:*-*:C1x+C1x+C1x-C1x+C1y+C2x
KEGG reaction class RC01930 (atom-type changes at the reaction centre, the different atoms and the matched atoms)

Substrate-product pairs:
* 4,21-Dehydrogeissoschizine / Stemmadenine

Reactions:
* 4,21-Dehydrogeissoschizine <=> Stemmadenine (R05852)

Pathways:
* Indole alkaloid biosynthesis (rn00901)
* Metabolic pathways (rn01100)
* Biosynthesis of secondary metabolites (rn01110)
